MNXR123932: protein-N(pi)-phosphohistidine--trehalose phosphotransferase

Reaction: alpha,alpha-trehalose (MNXM1364185) [side 1] + an [HPr protein]-Npi-phospho-L-histidine (MNXM162243) [side 2] = an [HPr]-L-histidine (MNXM162244) [side 2] + alpha,alpha-trehalose 6-phosphate (MNXM448) [side 2]
Mass and charge balanced. Transport between compartments.
Compounds:
- alpha,alpha-trehalose (MNXM1364185; chebi:16551), C12H22O11, charge 0, SMILES OC[C@H]1O[C@H](O[C@H]2O[C@H](CO)[C@@H](O)[C@H](O)[C@H]2O)[C@H](O)[C@@H](O)[C@@H]1O
- an [HPr protein]-Npi-phospho-L-histidine (MNXM162243; metacycM:Hpr-pi-phospho-L-histidines), C6H6N3O4P*2, charge -2, SMILES [*]N[C@@H](CC1=CN=CN1P(=O)([O-])[O-])C([*])=O
- an [HPr]-L-histidine (MNXM162244; metacycM:Hpr-Histidine), C6H7N3O*2, charge 0, SMILES [*]N[C@@H](CC1=CNC=N1)C([*])=O
- alpha,alpha-trehalose 6-phosphate (MNXM448; chebi:58429), C12H21O14P, charge -2, SMILES O=P([O-])([O-])OC[C@H]1O[C@H](O[C@H]2O[C@H](CO)[C@@H](O)[C@H](O)[C@H]2O)[C@H](O)[C@@H](O)[C@@H]1O
EC numbers: 2.7.1.201 (protein-N(pi)-phosphohistidine--trehalose phosphotransferase)

The same reaction in each source database:
- MetaCyc TRANS-RXN-168: an [HPr protein]-Npi-phospho-L-histidine [inside] + alpha,alpha-trehalose [outside] => alpha,alpha-trehalose 6-phosphate [inside] + an [HPr]-L-histidine [inside]
